Peptidoglycan degradation: steps and enzymes across species

Class: Cell wall degradation. Curated in 10 organisms.

Members:
- L-Ala-D/L-Glu epimerase (EC 5.1.1.20), 3 proteins: L-alanyl-L-glutamate = L-alanyl-D-glutamate
- Murein peptide amidase A (EC 3.4.17.-), 3 proteins: L-alanyl-gamma-D-glutamyl-meso-2,6-diaminopimelate + H2O = L-alanyl-D-glutamate + meso-2,6-diaminopimelate
- Gamma-D-glutamyl-L-lysine dipeptidyl-peptidase (EC 3.4.14.13), 2 proteins: The enzyme releases L-Ala-gamma-D-Glu dipeptides from cell wall peptides via cleavage of an L-Ala-gamma-D-Glu-|-L-Lys bond.
- Probable murein peptide carboxypeptidase (EC 3.4.16.-), 1 protein
- Putative peptidoglycan hydrolase Rv2525c (EC 3.2.1.17), 1 protein: Hydrolysis of (1->4)-beta-linkages between N-acetylmuramic acid and N-acetyl-D-glucosamine residues in a peptidoglycan and between N-acetyl-D-glucosamine residues in chitodextrins.
- N-acetylmuramoyl-L-alanine amidase Rv3717 (EC 3.5.1.28), 1 protein: Hydrolyzes the link between N-acetylmuramoyl residues and L-amino acid residues in certain cell-wall glycopeptides.
- N-acetylmuramoyl-L-alanine amidase CwlM (EC 3.5.1.28), 1 protein: Hydrolyzes the link between N-acetylmuramoyl residues and L-amino acid residues in certain cell-wall glycopeptides.
- Peptidoglycan DD-endopeptidase ShyA (EC 3.4.24.-), 1 protein
- Peptidoglycan DD-endopeptidase ShyB (EC 3.4.24.-), 1 protein
- Peptidoglycan DD-endopeptidase ShyC (EC 3.4.24.-), 1 protein
- Type VI secretion amidase effector 2 protein (EC 3.4.-.-), 1 protein
